Tropane, piperidine and pyridine alkaloid biosynthesis in Saccharomyces cerevisiae S288C
Subsystem of Smallbone2013 - Yeast metabolic model with modular rate law (BioModels BIOMD0000000472), a genome-scale metabolic model of Saccharomyces cerevisiae S288C. It holds 1 reaction.
The model assigns no subsystems; reactions are grouped by the KEGG pathway of their KEGG reaction, so a group may be only a fragment of its pathway.

reaction | equation | compartment | EC | gene rule | PMID
r_0851: phenylalanine transaminase | keto-phenylpyruvate + L-glutamate <=> 2-oxoglutarate + L-phenylalanine | cell | - | - | -